MNXR168383: pyruvate, phosphate dikinase

Reaction: L-histidyl/L-threonyl-[pyruvate, phosphate dikinase] + phosphoenolpyruvate = N(tele)-phospho-L-histidyl/L-threonyl-[pyruvate, phosphate dikinase] + pyruvate
Not balanced or not checked.
Compounds:
- L-histidyl/L-threonyl-[pyruvate, phosphate dikinase] (MNXM1090186; rheaG:10649)
- phosphoenolpyruvate (MNXM73; chebi:58702), C3H2O6P, charge -3, SMILES C=C(OP(=O)([O-])[O-])C(=O)[O-]
- N(tele)-phospho-L-histidyl/L-threonyl-[pyruvate, phosphate dikinase] (MNXM1090187; rheaG:10650)
- pyruvate (MNXM23; chebi:15361), C3H3O3, charge -1, SMILES CC(=O)C(=O)[O-]
EC numbers: 2.7.9.1 (pyruvate, phosphate dikinase)

The same reaction in each source database:
- Rhea 43688: N(tele)-phospho-L-histidyl/L-threonyl-[pyruvate, phosphate dikinase] + pyruvate = L-histidyl/L-threonyl-[pyruvate, phosphate dikinase] + phosphoenolpyruvate
